Caffeine (part 1 of 3)
Homo sapiens, Comparative Toxicogenomics Database, MeSH D002110

Caffeine results in decreased phosphorylation of protein:
- AAMDC, AARSD1, ABHD16A, ABL2, ABRAXAS1, ABRAXAS2, ACACB, ACBD5, ACE2, ACLY, ACOT1, ACOX1, ACTL6A, ACTN4, ADGRG6, ADSL, AEBP2, AGBL2, AGFG1, AIF1L, AIP, AJM1, AKAP10, AKIRIN2, AKNA, ALDH1A1, ALDH3A2, ALDH4A1, ALDOA, ALKBH5, AMER1, AMFR, AMMECR1L, AMPD2, ANAPC4, ANAPC5, ANKHD1, ANKLE2, ANKRD12, ANKRD13A, ANKRD50, ANKRD54, ANXA2, AP1M1, AP3D1, AP4E1, APEH, APLP2, APOBEC3H, APOOL, ARAF, ARFGEF1, ARFIP2, ARGLU1, ARHGAP1, ARHGAP26, ARHGAP45, ARHGEF1, ARHGEF28, ARID4B, ARL13B, ARMC1, ARPC1B, ARPC3, ARRB1, AS3MT, ASAP1, ASAP2, ASAP3, ASGR2, ASMTL, ASPM, ASPSCR1, ATAD1, ATAD3A, ATE1, ATL2, ATM, ATP13A3, ATP1A1, ATP1B3, ATP2B1, ATP6V1D, ATR, ATXN7, ATXN7L3, AUP1, AUTS2, AVEN, BACH1, BANF1, BARD1, BAZ1B, BBC3, BCAR3, BCKDK, BCL2L12, BCL3, BCLAF3, BCR, BET1L, BICRAL, BIRC2, BLM, BLTP2, BLTP3A, BLTP3B, BLZF1, BMP2K, BMPR1A, BOLA1, BOP1, BORA, BORCS5, BORCS6, BORCS7, BRAF, BRAP, BRD2, BRD3, BRD4, BRD7, BRD9, BRME1, BRPF1, BRPF3, BRWD1, BSG, BTAF1, BTF3, BUB1B, C11orf52, C17orf100, C17orf75, C19orf47, C1QBP, C2orf72, C5orf22, C8orf33, C9orf78, CAAP1, CACYBP, CAD, CAMK2D, CAMK2G, CAMSAP1, CAND1, CANX, CARD9, CASC3 (PMID 35688186)
- CASP3, CASP8AP2, CAVIN1, CBLC, CBS, CBX1, CBX4, CCDC124, CCDC138, CCDC50, CCDC6, CCDC85C, CCDC9, CCM2, CCNK, CCNT2, CCT3, CCT6A, CD74, CD99, CDC16, CDC20, CDC26, CDC37L1, CDC42BPA, CDC42SE2, CDC6, CDCA5, CDK17, CDK6, CDK7, CENPB, CENPE, CENPU, CENPV, CEP164, CEP192, CEP41, CEP43, CEP68, CEP78, CEP89, CFAP410, CFAP97, CFL1, CGN, CHD1L, CHD3, CHD7, CHD8, CHMP2B, CHMP5, CHMP6, CHMP7, CKAP2, CKB, CLCC1, CLDN11, CLDN12, CLDN23, CLDN6, CLEC16A, CLK2, CLMN, CLN3, CLOCK, CLP1, CMBL, CMIP, CMTM4, CMTM6, CNKSR3, CNOT2, CNP, COG7, COPG1, COPS3, COPS7A, COPS7B, CPEB2, CPEB4, CPSF4, CPSF6, CPSF7, CREB1, CREBBP, CREM, CRIM1, CRIPT, CRK, CSNK1E, CSNK1G3, CSTF1, CSTF3, CTDP1, CTNNA1, CTNNB1, CTTNBP2NL, CTU2, CUEDC2, CUL4A, CUX1, CWF19L2, CX3CL1, CXXC1, CYFIP1, DAAM1, DAB2, DALRD3, DAPK3, DAXX, DAZAP1, DBN1, DCAF1, DCAF10, DCAF12, DCAF15, DCAF6, DCDC2, DCP1A, DCTN4, DCTPP1, DDR1, DDRGK1, DDX10, DDX18, DDX19A, DDX21, DDX24, DDX39B, DDX3X, DDX41, DDX47, DDX5, DDX51, DDX55, DEK, DENND1A, DENND2B, DENND5B, DENND6A, DEPDC5, DFFA, DGKQ, DHX16, DHX8, DIAPH1, DIAPH3, DIDO1, DIP2A (PMID 35688186)
- DKC1, DLX2, DMAP1, DMWD, DMXL2, DNAJA1, DNAJB6, DNMT3B, DOCK5, DOK1, DONSON, DOP1A, DPF2, DPM1, DSC2, DST, DTD1, DTNBP1, DTX3L, DUSP11, DUSP16, DUSP9, DVL2, DYNC1I2, DZIP3, E2F7, E2F8, EAF1, EAF2, EBAG9, ECD, ECT2, EDC3, EDC4, EEA1, EEF2K, EEPD1, EFHD2, EFR3A, EFTUD2, EGLN1, EHHADH, EI24, EIF1, EIF2AK1, EIF2AK4, EIF2S2, EIF3A, EIF3B, EIF3F, EIF4B, EIF4EBP1, EIF4H, EIF5, EIPR1, ELAC2, ELAVL1, ELF2, ELF4, ELL3, ELOA, ELP1, EMC4, EMSY, ENOPH1, ENPP1, EP300, EP400, EPB41, EPG5, EPPK1, EPS15L1, EPS8L2, ERC1, ERCC6L2, ERF, ERRFI1, ESCO1, ESCO2, ESD, ESF1, ESPL1, ETFA, ETV4, ETV5, ETV6, EVA1A, EVA1B, EXOC1, EXOC3, EXOC7, F11R, FAAP20, FAM107B, FAM110C, FAM114A2, FAM168B, FAM184A, FAM76B, SACK1D, FAM8A1, FAM91A1, FANCE, FANCM, FASTKD2, FBXL13, FBXL20, FBXO11, FBXO5, FCHSD2, FDFT1, FER, FGD1, FGD3, FGD6, FGFR4, FHAD1, FHIP2B, FKBP3, FLCN, FLOT2, FLVCR1, FLYWCH2, FNDC3A, FNIP2, FOSL1, FOXA1, FOXA2, FRA10AC1, FRMD8, FRMPD3, FRS2, FRYL, FTSJ1, FUBP3, FUS, FUT8, FXYD1, FZD5, G3BP1, GAPDH, GARRE1, GATA2, GCLC, GEMIN4, GEMIN5, GEMIN6, GEMIN8, GFER, GFM1 (PMID 35688186)
- GGA2, GGNBP2, GID8, GLCCI1, GLYR1, GMIP, GMNN, GNB1, GNB4, GNL1, GOLGA2, GOLGA3, GOLM2, GON4L, GORASP1, GPATCH2, GPBP1, GPBP1L1, GPHN, GPS1, GRAMD2B, GREB1, GRIPAP1, GRK2, GRK6, GRWD1, GSDME, GSE1, GSK3A, GTF2B, GTF2E1, GTF2F2, GTF2IRD1, GTF3C2, GTF3C5, GTPBP4, GTSE1, H1-5, H2BC9, H3C15, HACE1, HADHA, HBS1L, HCFC1, HEATR1, HEATR3, HEATR6, HEPACAM, HEXIM2, HGS, HIP1, HIRIP3, HLCS, HMGA2, HMGB1, HMGCR, HMGCS1, HMGN1, HNRNPA1, HNRNPA2B1, HNRNPAB, HNRNPH1, HNRNPH2, HNRNPH3, HNRNPLL, HNRNPM, HNRNPR, HNRNPU, HOMER3, HOOK1, HOOK3, HOXD4, HPD, HRC, HS1BP3, HSF1, HSP90AA1, HSP90AB4P, HSP90B1, HSPA1B, HSPA4L, HSPB1, HSPG2, HSPH1, HYCC1, HYCC2, IBTK, ID2, IFRD1, IFT74, IGF2BP2, IGLC6, IL22RA1, ILF3, ILKAP, INAVA, ING5, INO80, INO80D, INPPL1, INSR, INTS1, INTS13, INTS3, INTS7, IQGAP3, IREB2, IRF2BP1, IRF2BP2, ISYNA1, ITGB1, ITSN2, JAK3, JARID2, JMY, JRK, JUNB, KALRN, KANK2, KATNA1, KATNIP, KAZN, KCMF1, KDM2A, KDM2B, KDM3A, KDM5C, KGD4, KHDC4, KIF18A, KIF20A, KIF20B, KIF21A, KIF22, KIF2C, KIFBP, KIFC3, KLHL14, KLHL32, KNOP1, KPNA6, KPNB1, KRABD3, KSR1, KTI12, KTN1, LAMTOR1, LAS1L, LASP1, LATS2 (PMID 35688186)
- LBR, LCK, LDHA, LDLR, LENG1, LEO1, LGALS2, LGALSL, LIMK2, LIN28B, LIN54, LNPEP, LONP2, LPP, LRP4, LRRC45, LRRC8A, LRSAM1, LSG1, LSM12, LUC7L, LUC7L2, LYSMD3, LZTS2, MAF1, MAFF, MAGI1, MAGI2, MAGI3, MAL2, MALT1, MAML1, MAML2, MAP2K7, MAP3K11, MAP4K4, MAP4K5, MAP7D1, MAP7D2, MAPK8IP3, MAPK9, MAPKAP1, MAPRE1, MARK4, MAST4, MASTL, MB21D2, MBIP, MCCC1, MCL1, MCM10, MCM4, MCM9, MCRIP2, MCTP2, MDM2, MDN1, MED12, MED13L, MED19, MED26, MEN1, MERTK, MET, METTL21A, METTL2B, METTL3, MEX3D, MFHAS1, MGME1, MGRN1, MIA3, MICAL1, MICALL1, MICALL2, MIER2, MMGT1, MON2, MORC2, MORC3, MOV10, MPG, MPHOSPH9, MPLKIP, MRGBP, MRNIP, MRPL4, MRPS17, MSANTD3, MSH6, MTA1, MTBP, MTFR1L, MTHFD1L, MTMR12, MTOR, MTRR, MTX1, MUC16, MUS81, MYBBP1A, MYO15B, MYO1C, MYO1E, MYO5A, N4BP1, NAA10, NADK, NADK2, NAF1, NAP1L1, NAPG, NCAPD3, NCAPH, NCDN, NCKIPSD, NCOA2, NCR3LG1, NDC80, NEB, NECTIN2, NECTIN3, NEIL2, NEK9, NELFA, NELFE, NFIX, NFKB2, NFYA, NGDN, NIN, NKD1, NMD3, NOC2L, NOL3, NONO, NOP53, NPC1L1, NPM1, NR1H3, NRCAM, NSA2, NSUN2, NUAK2, NUDC, NUMA1, NUP188, NUP210, NUP35, NUP58 (PMID 35688186)
- NUP93, OGFR, OGT, OSER1, OTUB1, OTUD5, OTUD7B, PA2G4, PABPC1, PACS2, PAH, PAK1IP1, PALMD, PAN2, PAN3, PAPOLA, PARP4, PARVG, PATJ, PATZ1, PAWR, PCBP1, PCDHB12, PCF11, PCK2, PCLAF, PCNP, PCNX3, PDCD11, PDE8A, PDLIM1, PDLIM7, PDZD8, PEA15, PELP1, PEX1, PEX13, PEX14, PFKFB2, PFKFB3, PFKP, PFN1, PGAP2, PGBD3, PGCKA1, PGK1, PGM1, PHACTR2, PHB1, PHF1, PHF10, PHF2, PHF23, PHF6, PHF8, PHKB, PHLDB3, PI4K2B, PIAS1, PICALM, PIH1D1, PIK3C2A, PIMREG, PINX1, PIP5K1C, PITPNC1, PJA2, PKN3, PLCB1, PLCG1, PLEKHA2, PLEKHA4, PLEKHA5, PLEKHG2, PLEKHG5, PLEKHO2, PLIN2, PLK1, PLPP6, PLPP7, PLXND1, PMPCB, PNISR, PNKP, PNN, PNPLA6, PNPO, POGZ, POLI, POLR1A, POLR1F, POLR3D, POP1, POR, PPARG, PPFIBP1, PPFIBP2, PPIP5K1, PPM1F, PPME1, PPP1CA, PPP1R11, PPP1R12C, PPP1R13B, PPP1R16A, PPP1R18, PPP1R21, PPP1R3E, PPP1R7, PPP2R5E, PPP4R1, PPP4R3B, PQBP1, PRELID3B, PRICKLE2, PRIM2, PRIMPOL, PRKAA1, PRKAB1, PRKAB2, PRKACA, PRKAR1B, PRKAR2A, PRKCD, PROM1, PROSER1, PROSER2, PRPF18, PRPF31, PRPF40A, PRPF40B, PRPSAP1, PRPSAP2, PRR11, PRR12, PSMA5, PSMD2, PSME4, PSMG1, PSRC1, PTBP3, PTGR2, PTOV1, PTPDC1, PTPN11, PTPN21, PTPN23, PTPN6, PTPRF, PTPRK (PMID 35688186)
- PTTG2, PWP2, PWWP2A, PWWP2B, PYCR1, PYCR2, PYGO2, PYM1, QSER1, R3HCC1L, RAB11A, RAB11FIP5, RAB1B, RAB2A, RAB2B, RAB3GAP1, RAB42, RAB4A, RAB7A, RAB8A, RAB9A, RABEP1, RABEP2, RACGAP1, RAD18, RAD23B, RALGPS1, RAPH1, RASA1, RASGRF2, RBM12B, RBM14, RBM26, RBM3, RBM34, RBM39, RBM4B, RBM7, RBM8A, RBMX2, RBSN, RBX1, RCOR1, RCOR3, RECQL5, REEP4, RESF1, REST, REXO4, RFC1, RFLNB, RFX3, RFXAP, RGL2, RGPD1, RGS12, RGS14, RHBDF1, RHPN2P1, RIC1, RIN3, RINL, RIOK1, RIOK2, RIOX1, RIPK1, RMC1, RMDN3, RMI1, RMP64, RNASEH1, RNF169, RNF2, RNF208, RNF220, RNF43, RNF8, RNPC3, ROCK1, ROCK2, RP9, RPL17, RPL18, RPL24, RPL29, RPL3, RPL4, RPL5, RPN1, RPRD1B, RPS10, RPS17, RPS19, RPS2, RPS20, RPS27, RPS3, RPS3A, RPS6KA1, RPS6KB1, RPS8, RRBP1, RRP1, RRP15, RRP8, RTKN, RTN3, RTTN, RUNDC1, RUNX1, RUVBL2, RXRA, S100A13, SALL1, SAMD1, SAMHD1, SAP30BP, SATB2, SBNO1, SCAMP1, SCAMP3, SCAPER, SCCPDH, SCFD1, SCN9A, SCP2, SDCBP, SDCBP2, SEC22B, SEC23IP, SEC31A, SELENON, SEMA4G, SEMA6A, SEMA6B, SENP3, SEPHS2, SERBP1, SERINC5, SERPINB1, SERTAD2, SETD1B, SETDB1, SGO2, SGSM3, SGTB, SH2D5, SH3BP1, SH3GLB2, SH3PXD2B (PMID 35688186)
- SHARPIN, SHC1, SHLD1, SIPA1, SKIC2, SKIL, SKP2, SLC12A4, SLC12A6, SLC17A5, SLC19A2, SLC1A5, SLC20A1, SLC22A17, SLC25A1, SLC29A1, SLC2A1, SLC30A1, SLC35A5, SLC35G2, SLC38A3, SLC38A7, SLC39A11, SLC39A3, SLC41A3, SLC43A1, SLC43A2, SLC6A14, SLC7A6OS, SLC9A7, SLC9A8, SLC9B2, SLCO4A1, SLTM, SLX9, SMARCA5, SMARCC2, SMARCE1, SMC3, SMC4, SMC5, SMG7, SMG8, SMPD4, SMURF2, SNAP23, SNAPC4, SNIP1, SNRNP40, SNRPA1, SNUPN, SNURF, SNX15, SNX17, SNX8, SOBP, SOCS6, SOS1, SOWAHA, SP100, SP2, SP5, SPAG5, SPAG7, SPART, SPECC1, SPICE1, SPOCK2, SPR, SPRED1, SPRN, SPRTN, SPTAN1, SRARP, SREK1IP1, SRFBP1, SRM, SRP72, SRPK1, SRPRB, SRSF7, SSH1, SSR3, STAG1, STARD13, STARD3NL, STAT1, STAT5B, STAT6, STAU1, STAU2, STEAP1, STIM2, STK10, STK11IP, STK17B, STK32B, STK32C, STK39, STOX1, STOX2, STRADB, STX10, STX12, STX16, STX17, STX4, STX6, STX8, STXBP5, SUFU, SUGT1, SULT1A4, SULT2A1, SUPT20H, SURF6, SVBP, SYAP1, SYNCRIP, SYNE1, SYNE2, SYNJ1, SYTL1, SZRD1, TAB1, TAF15, TAF1C, TAF2, TAF6, TAF6L, TAF7, TANK, TAOK1, TAPT1, TARDBP, TARS1, TAX1BP3, TBC1D16, TBC1D22A, TBC1D22B, TBC1D8B, TBCB, TCEA1, TCEA3, TCEAL4, TCHP, TDO2, TDRD7, TDRKH, TEAD3 (PMID 35688186)
- TELO2, TEPSIN, TERF2IP, TET2, TEX10, TFAM, TFDP1, TFE3, TFG, TFIP11, TFPT, TFRC, THAP3, THOC6, TIAM1, TIMM8A, TJAP1, TJP3, TKT, TLE2, TLE3, TLN2, TMC6, TMC7, TMCC1, TMCO5A, TMEM102, TMEM106A, TMEM106B, TMEM132A, TMEM169, TMEM222, TMEM40, TMEM41B, TMUB2, TMX1, TMX2, TNIP2, TNK2, TNRC18, TNS1, TNS2, TOE1, TOM1L2, TOP2A, TOPBP1, TOPORS, TOR1AIP2, TP53, TPI1, TPX2, TRA2B, TRAIP, TRAPPC14, TRIB3, TRIM2, TRIM24, TRIM25, TRIM32, TRIM36, TRIM71, TRIOBP, TRIP10, TRIT1, TROAP, TRRAP, TRUB1, TSC22D4, TSEN2, TSEN54, TSPAN14, TTC4, TTF2, TTYH3, TUBA1B, TVP23C, TWF1, TXLNA, TXLNG, TXNDC17, U2AF2, UACA, UBA5, UBAP1, UBL4A, UBP1, UBQLN4, UBR2, UBR7, UBXN2B, UCKL1, UHRF2, UIMC1, ULK3, UNC13B, UNG, USP1, USP15, USP36, USP40, USP42, USP43, USP8, USP9X, VAPA, VASP, VCPIP1, VIRMA, VPS13C, VPS18, VPS26B, VPS54, VPS9D1, VRK3, VWA3A, WASF2, WASHC4, WDCP, WDR3, WDR33, WDR48, WRAP73, WWC1, WWTR1, XPC, XPO1, XPR1, XRCC5, YBX1, YBX3, YEATS2, YLPM1, YRDC, YTHDC2, YWHAB, YWHAE, ZBED4, ZBTB1, ZBTB38, ZBTB48, ZBTB49, ZBTB6, ZBTB9, ZC2HC1A, ZC3H3, ZC3H4, ZC3H7A, ZC3HAV1L, ZCCHC10, ZCCHC2 (PMID 35688186)
- ZCRB1, ZDHHC23, ZDHHC7, ZEB1, ZFAND3, ZFP36, ZFP36L1, ZFP36L2, ZFYVE19, ZHX3, ZIC5, ZKSCAN1, ZMYM2, ZMYM4, ZNF106, ZNF142, ZNF174, ZNF205, ZNF217, ZNF219, ZNF267, ZNF282, ZNF337, ZNF407, ZNF408, ZNF449, ZNF502, ZNF518A, ZNF579, ZNF598, ZNF609, ZNF639, ZNF641, ZNF644, ZNF652, ZNF655, ZNF705G, ZNF777, ZNF784, ZNF800, ZNG1A, ZNRF2, ZRANB3, ZSCAN5A, ZSWIM5 (PMID 35688186)
- AKT1 (PMID 21081844)
- CHEK1 (PMID 21561856)
- RB1 (PMID 21229324)

Caffeine affects the phosphorylation of protein:
- AAK1, ABCF1, ABI1, ABL1, ABLIM1, ACACA, ACIN1, ACSL4, ACSS2, ACTB, ADAR, ADCY9, ADD1, ADD3, ADGRL2, ADNP, ADRM1, AFDN, AFF1, AFF4, AFTPH, AGAP2, AHCTF1, AHDC1, AHNAK, AJUBA, AKAP1, AKAP11, AKAP12, AKAP13, AKAP17A, AKT2, ALDOC, ALMS1, ALS2, AMOTL2, ANAPC1, ANAPC2, ANK2, ANKRD11, ANKRD17, ANKRD26, ANKRD27, ANKS1A, ANLN, ANXA4, AP1AR, AP2M1, APC, APPL1, ARAP1, ARFGAP1, ARFGAP2, ARFGAP3, ARFGEF2, ARFGEF3, ARFIP1, ARHGAP12, ARHGAP17, ARHGAP18, ARHGAP21, ARHGAP29, ARHGAP32, ARHGAP35, ARHGAP39, ARHGAP5, ARHGDIA, ARHGEF10L, ARHGEF11, ARHGEF12, ARHGEF16, ARHGEF17, ARHGEF18, ARHGEF2, ARHGEF40, ARHGEF5, ARHGEF6, ARID1A, ARID3B, ARID4A, ARK2N, ARL6IP4, ARVCF, ASF1A, ASXL1, ASXL2, ATAD2, ATAD5, ATF7IP, ATG2A, ATG2B, ATG9A, ATIC, ATP6V0A2, ATRIP, ATRX, ATXN1, ATXN1L, ATXN2, ATXN2L, AXIN2, BAG3, BAG4, BAG6, BAIAP2, BAIAP2L1, BAIAP2L2, BAP1, BAZ1A, BAZ2A, BBX, BCAM, BCAR1, BCAS3, BCL6, BCL7B, BCL7C, BCL9, BCL9L, BCLAF1, BCOR, BCORL1, BICD2, BIRC6, BLTP1, BMS1, BNIP3, BNIP3L, BOD1L1, BPTF, BRCA1, BRCA2, BRD1, BRD8, BRF1, BUD13, PRMT2IP, C1orf50, C2CD2, C2CD2L, C2CD5, CAMKK2, CAMSAP2, CAMSAP3, CARHSP1, CARMIL1, CARMIL2, CARS1, CASKIN2, CAST (PMID 35688186)
- CAVIN2, CBARP, CBX6, CBX8, CCAR1, CCDC117, CCDC61, CCDC86, CCDC88A, CCDC88C, CCNL1, CCNY, CCNYL1, CCT2, CCT4, CDC42BPG, CDC42EP1, CDC42EP4, CDC5L, CDCA2, CDH1, CDK12, CDK13, CDK16, CDK18, CDR2, CDYL, CENPF, CEP131, CEP170, CEP170B, CEP250, CEP95, CGNL1, CHAF1A, CHAF1B, CHAMP1, CHD1, CHD2, CHD4, CHD6, CHERP, CHORDC1, CHTF18, CIAPIN1, CIC, CLASP1, CLASP2, CLINT1, CLIP2, CLSPN, CLUH, CMTR1, CNNM3, CNOT1, COBL, COBLL1, COIL, CPD, CPSF1, CRAMP1, CREB3L2, CRIP2, CRTC2, CRTC3, CRYBG3, CSNK1D, CSPP1, CSTF2, CTNNA2, CTNND1, CTPS1, CTPS2, CTTN, CXADR, CYB5B, DAB2IP, DAGLB, DBF4, DBNL, DCAF5, DCBLD1, DCBLD2, DCK, DCLRE1A, DCP1B, DCTN2, DDX17, DDX20, DDX39A, DDX46, DDX54, DDX59, DENND4A, DENND4C, DGAT1, DHX29, DHX36, DICER1, DIP2B, DIS3L2, DLC1, DLG1, DLG5, DLGAP5, DMD, DMTN, DMXL1, DNAJC16, DNAJC5, DNMBP, DNMT1, DNTTIP2, DOCK1, DOCK4, DOCK7, DOP1B, DOT1L, DPYSL2, DR1, DSP, DTL, DVL3, DYNC1H1, DYNC1LI2, DYRK1A, ECI2, EEF1A1P5, EEF1B2, EEF1D, EHBP1, EHBP1L1, EHMT2, EIF1B, EIF2A, EIF2B4, EIF3C, EIF3G, EIF3J, EIF3L, EIF4EBP2, EIF4ENIF1, EIF4G1, EIF5B, EIF6, ELF1, ELL, ELP3, EMD, EML3 (PMID 35688186)
- EML4, ENO1, ENO2, EPB41L1, EPB41L2, EPB41L4B, EPC2, EPHA2, EPHB4, EPN1, EPRS1, EPS15, EPS8, EPS8L3, ERBB2, ERBB3, ERBIN, ERCC5, ESYT2, EXOC4, EZR, FAM117A, FAM120A, FAM135A, FAM169A, FAM171A1, FAM193A, FAM53B, SACK1H, FANCI, FARP1, FARP2, FASN, FAT1, FBH1, FBXO38, FCHO2, FERMT1, FERMT2, FHIP1B, FHOD1, FIP1L1, FLNA, FLNB, FMNL2, FNBP4, FOXK1, FOXK2, FOXP4, FRAS1, FRK, FRMD6, FTSJ3, FUBP1, FXR2, FYTTD1, GAB1, GAB2, GAPVD1, GAS2, GAS2L1, GATAD2A, GATAD2B, GBF1, GIGYF2, GIPC2, GIT1, GOLGA4, GOLGB1, GPATCH1, GPATCH2L, GPATCH8, GPKOW, GPRC5C, GRAMD1A, GRB10, GRB7, GRHL1, GRK5, GTF3C1, GTF3C3, GTPBP1, GZF1, H2BC17, HABP4, HAUS6, HDAC4, HDGF, HDGFL2, HDLBP, HEBP2, HECTD4, HELZ, HERC1, HIRA, HIVEP1, HIVEP2, HJURP, HLA-A, HMGA1, HMGXB4, HNF1A, HNRNPA3, HNRNPC, HNRNPD, HNRNPF, HNRNPK, HNRNPL, HP1BP3, HPS4, HPS5, HSP90AB1, HTATSF1, HTT, HUWE1, IFNGR1, IGF2BP1, IGF2R, IGSF1, IL6ST, INCENP, INPP5D, INPP5F, IQSEC1, IRS1, ITGB4, ITPKA, ITPRID2, ITSN1, JADE3, JMJD1C, JUP, KANK1, KANSL1, KAT6B, KAT7, KBTBD7, KCNAB2, KCTD3, KDM3B, KDM4A, KDM4C, KHDRBS1, KHSRP, KIAA0319L, KIAA0930, KIAA1217, KIAA1671, KIDINS220, KIF13A (PMID 35688186)
- KIF16B, KIF18B, KIF1B, KIF23, KIF4A, KLC2, KLC4, KLF16, KLF3, KLHL9, KMT2A, KMT2B, KMT2C, KMT2D, KNL1, KRT18, LAD1, LARP1, LARP4, LARP4B, LARP7, LATS1, LCOR, LEMD3, LIG1, LIG3, LIMA1, LIMD1, LIME1, LIN9, LLGL2, LMNA, LMNB1, LMNB2, LMO7, LMTK2, LPIN2, LRBA, LRCH1, LRCH4, LRIF1, LRP6, LRRC41, LRRFIP1, LRRFIP2, LSM14A, LSM14B, LSR, LTV1, LUZP1, MACF1, MACO1, MACROH2A1, MAGED2, MAGED4, MAP1B, MAP1S, MAP2K2, MAP3K20, MAP3K3, MAP3K4, MAP4, MAPK7, MAPT, MARCKS, MARCKSL1, MARF1, MARK2, MARVELD2, MAST2, MAST3, MATR3, MAVS, MBD1, MBD6, MCM2, MCMBP, MCRS1, MDC1, MED1, MED13, MED24, MELK, MEX3C, MFAP1, MFF, MFSD6, MGA, MIDEAS, MINDY2, MINK1, MIS18BP1, MISP, MKI67, MLF2, MLLT6, MON1A, MPRIP, MPZL1, MRE11, MRTFA, MSL1, MTA2, MTCL1, MTCL2, MTDH, MTFR2, MTM1, MTMR10, MTMR14, MTMR2, MTSS1, MTSS2, MTUS1, MVB12B, MXRA7, MYBL2, MYC, MYCBP2, MYH10, MYH9, MYLK, MYO18A, MYO19, MYO6, MYO9A, MYO9B, NAA30, NAB1, NAB2, NASP, NAV2, NBEAL1, NBN, NCOA3, NCOA5, NCOR1, NCOR2, NDC1, NDEL1, NDRG1, NDRG2, NDRG3, NECAP2, NEDD1, NEDD4L, NEK3, NEK4, NEK6, NES (PMID 35688186)
- NF1, NFAT5, NFATC2IP, NFATC3, NFIC, NFKB1, NFKBIE, NFKBIL1, NFRKB, NFX1, NHEJ1, NHERF1, NHSL1, NHSL3, NIFK, NIPBL, NKRF, NKTR, NOB1, NOL12, NOL4L, NOL8, NOLC1, NOP2, NOP56, NOS1AP, NOSIP, NPHP4, NR2C2, NRBF2, NRIP1, NSFL1C, NSRP1, NUBP1, NUCKS1, NUFIP2, NUMB, NUP133, NUP153, NUP214, NUP50, NUP98, OBI1, OCIAD1, OCLN, OFD1, ORC1, OSBP, OSBPL10, OSBPL11, OSBPL3, OSBPL8, OSBPL9, OSMR, OTUD4, OXR1, PABIR1, PABIR2, PACS1, PACSIN3, PAIP1, PAK2, PALB2, PALM2AKAP2, PALM3, PAPOLG, PARD3, PARG, PARN, PARP12, PAXBP1, PBK, PCBP2, PCIF1, PCM1, PCNT, PCNX1, PCYT1A, PCYT2, PDAP1, PDCD4, PDE3B, PDIA3, PDLIM2, PDLIM5, PDPK1, PDS5B, PDXDC1, PEAK1, PEBP1, PECR, PEG3, PHACTR4, PHC3, PHF14, PHF3, PHIP, PHKA2, PHLDB1, PHLDB2, PHLPP1, PHRF1, PI4K2A, PI4KA, PI4KB, PIKFYVE, PIP5K1A, PITPNM1, PKN1, PKN2, PKP2, PKP3, PKP4, PLEC, PLEKHA1, PLEKHA6, PLEKHA7, PLEKHG3, PLIN3, PML, POLA2, POLDIP3, POLR2A, POM121, POM121C, PPFIA1, PPFIA3, PPHLN1, PPIG, PPIL4, PPIP5K2, PPP1CB, PPP1R12A, PPP1R13L, PPP1R2, PPP1R9A, PPP2R5D, PPP4R2, PPP6R2, PPP6R3, PPRC1, PRAG1, PRDM2, PRKAR1A, PRKCZ, PRKD2, PRKDC, PRKRA, PROX1, PRP4K (PMID 35688186)
- PRPF3, PRPF6, PRR14L, PRR5, PRRC2A, PRRC2B, PRRC2C, PSIP1, PSMA6, PSMD1, PTDSS1, PTK2, PTPN12, PTPN3, PTPRA, PTPRM, PTPRU, PUM1, PUM2, PXN, R3HDM1, R3HDM2, RAB11FIP1, RAB1A, RAB3GAP2, RABGEF1, RABL6, RAD51AP1, RAF1, RAI1, RAI14, RALBP1, RALGAPA1, RALGAPA2, RALGAPB, RALGPS2, RALY, RANBP2, RANBP3, RANBP9, RAPGEF2, RAPGEF6, RASAL2, RASSF7, RB1, RB1CC1, RBBP6, RBBP8, RBL1, RBL2, RBM10, RBM15, RBM15B, RBM17, RBM25, RBM33, RBM5, RBMX, RC3H1, RC3H2, REEP3, RELCH, RELL1, REPS1, RER1, RERE, RETREG2, RETREG3, RFFL, RFWD3, RFX7, RGL3, RGPD3, RHBDF2, RICTOR, RIF1, RIN1, RIPOR1, RNF113A, RNF213, RNF214, RNF40, ROBO1, RPL27A, RPRD2, RPS27A, RPS6, RPS6KA3, RPS6KA4, RPS6KC1, RPTOR, RPUSD2, RREB1, RRP12, RRP1B, RSF1, RSRC2, RTEL1, RTN4, RYBP, SAFB, SAFB2, SAMD4B, SART1, SASH1, SCAF1, SCAF11, SCAF8, SCML2, SCRIB, SEC14L1, SEC16A, SEC16B, SEC61B, SEC63, SENP6, SESN1, SETD1A, SETD2, SETD3, SETX, SF1, SF3A3, SF3B1, SFPQ, SFSWAP, SH2B1, SH2D3A, MNMIP1, SH3GL1, SH3KBP1, SH3PXD2A, SHANK2, SHB, SHROOM1, SHROOM2, SHTN1, SIN3A, SIPA1L1, SIPA1L3, SIRT1, SIT1, SKI, SLAIN2, SLC12A2, SLC19A1, SLC20A2, SLC2A3, SLC2A6, SLC35F2 (PMID 35688186)
- SLC38A2, SLC4A2, SLC4A7, SLC6A8, SLF2, SLK, SLMAP, SLX4, SMAD9, SMARCA1, SMARCA2, SMARCA4, SMARCAL1, SMCR8, SMG1, SMG9, SMTN, SNAPIN, SND1, SNRK, SNRNP200, SNRPC, SNTB1, SNTB2, SNW1, SNX30, SNX33, SON, SORBS1, SORBS2, SORBS3, SOX13, SOX5, SP1, SPAG9, SPAST, SPATS2L, SPECC1L, SPEN, SPINDOC, SPIRE1, SPIRE2, SPP1, SPRY1, SPTBN1, SQSTM1, SRBD1, SRC, SRCAP, SRCIN1, SRF, SRGAP1, SRGAP2, SRP68, SRRM1, SRRM2, SRSF11, SRSF2, SSB, SSBP3, SSH2, STAG2, STAM, STAT3, STBD1, STIM1, STK3, STRN, STRN3, STX7, STXBP4, SUB1, SUCO, SUGP2, SUPT6H, SUV39H1, SUZ12, SVIL, SYNJ2, SYNPO, SYNRG, SZT2, TAB2, TACC1, TACC2, TACC3, TAF3, TAF9, TAOK2, TARBP2, TASOR2, TATDN2, TBC1D10B, TBC1D30, TBC1D4, TBC1D5, TBX2, TCF20, TCF3, TCOF1, TCP1, TDRD3, TEX2, TFAP4, TGFB1I1, TGFBR2, TGIF2, TGOLN2, THOC2, THRAP3, THUMPD3, TICRR, TIMELESS, TJP1, TJP2, TLK1, TMEM131, TMEM201, TMEM209, TMEM45B, TMEM51, TMF1, TMOD3, TMPO, TMUB1, TNFAIP3, TNIP1, CNOT12, TNRC6A, TNRC6B, TNRC6C, TNS3, TOM1, TOMM6, TOMM70, TOP2B, TOR1AIP1, TP53BP1, TP53RK, TPD52L2, TPR, TRAFD1, TRAPPC12, TRIM28, TRIM33, TRIM37, TRIM47, TRIM56, TRIO, TRIP11 (PMID 35688186)
- TRIP12, TRMT1, TSC1, TSC2, TTBK1, TTC28, TTN, TYRO3, U2SURP, UBA1, UBAP2, UBAP2L, UBE2O, UBE3B, UBE4B, UBR1, UBR4, UBR5, UBXN7, UFD1, UGDH, ULK1, UNK, UPF1, URI1, USP10, USP24, USP28, USP31, USP32, USP34, USP5, USP54, USP6NL, USP7, UTP14A, UTRN, VAMP3, VANGL1, VAT1, VAV2, VGLL4, VIL1, VPS13D, VPS26A, VPS35, VPS50, WAC, WASH6P, WDR11, WDR20, WDR24, WDR44, WDR59, WDR62, WDR7, WFS1, WIZ, WNK1, WNK2, WRAP53, WRNIP1, XPO6, XRCC1, XRCC4, XRN2, YAP1, YES1, YJU2B, YTHDF2, ZBTB2, ZC3H11A, ZC3H13, ZC3H15, ZC3H18, ZC3HAV1, ZC3HC1, ZCCHC8, ZDHHC18, ZDHHC5, ZDHHC8, ZFAND5, ZFC3H1, ZFHX3, ZFPM1, ZFYVE16, ZFYVE26, ZGRF1, ZMYM3, ZMYND8, ZNF281, ZNF318, ZNF326, ZNF362, ZNF385B, ZNF507, ZNF512B, ZNF687, ZNF768, ZNF827, ZRANB2, ZYX, ZZEF1 (PMID 35688186)

Caffeine results in increased phosphorylation of protein:
- AARS1, LMTK1, ABCA13, ABCC1, ABCC2, ABCC4, ABHD2, ABI2, ABTB2, ACD, ACTMAP, ACTN1, ADAT1, AFF3, AGFG2, AGGF1, AGO2, AKT1S1, AKTIP, ALDH18A1, ALYREF, ANKIB1, ANTXR1, AOX1, APBA3, APOB, APOE, APOL1, ARHGAP11A, ARHGEF26, ARHGEF35, ARID1B, ARID2, ARID3A, ARID5A, ARL4D, ARL6IP6, ARX, ATAD2B, ATF7, ATN1, ATP13A1, BAZ2B, BEND3, BNIP2, BORCS8, BRIP1, BRMS1, BSDC1, BUB1, BZW2, C1orf174, C1orf226, CABIN1, CABLES1, CACNA2D2, CALM1, CALU, CAMK2N1, CAMTA2, CAPN15, CAPRIN1, CASP2, CASP8, CBLB, CCAR2, CCDC120, CCNE1, CCNH, CCSER2, CCT5, CCZ1, CD2AP, CD2BP2, CDAN1, CDC25B, CDC27, CDK11B, CDK2, CDK5RAP2, CDKN2AIP, CDT1, CDV3, CEACAM1, CEBPB, CENPC, CENPO, CEP128, CEP350, CERS4, CERT1, CFAP54, CFL2, CHLSN, CLDN3, CLIP1, CLK3, CLNS1A, CLTC, CNDP2, CNKSR1, CNN3, CNNM2, COG4, COPA, COPB2, COPE, CPSF2, CPSF3, CRTC1, CSK, CTCF, CTNNAL1, CTNNBIP1, CUL4B, CXCL16, CYBA, DCAF11, DDI2, DDX42, DEAF1, DGCR8, DGKK, DGKZ, DHX30, DLGAP4, DNAJB13, DNAJC2, DNM2, DNMT3A, DOK4, DPP9, DTNA, DUS3L, DYNC1LI1, E2F4, ECE2, EEF1AKMT1, EEF1AKMT2, EEF2, EEIG1, EGFL7, EHD4, EIF2AK3, EIF3H, EIF3K, EIF3M, EIF4A3, EIF4E, EIF5A (PMID 35688186)
- ELL2, EMG1, EPB41L5, EPC1, EPHA1, ERCC4, ERCC6, ERCC6L, ESPN, ESRRA, ESS2, ESYT1, FADD, FAM117B, FAM168A, FAM177A1, FAM219B, FAM53C, FAM76A, SACK1G, FAS, FBXL17, FBXW11, FES, FGFR3, FKBP15, FKBP5, FLYWCH1, FNBP1L, FNDC3B, FNIP1, FOXJ2, FOXO3, FRY, FXR1, FXYD3, FZD6, G3BP2, G6PD, GABPA, GAREM1, GARNL3, GASK1B, GCFC2, GDI2, GGT7, GIGYF1, GINS2, GIT2, GLI3, GMPS, GNG5, GNL3L, GNPAT, GOLGA1, GOPC, GORASP2, GPAM, GPI, GRHPR, GTF2I, GYS1, H1-4, HAUS4, HAUS8, HDAC5, HDAC7, HDDC2, HECTD1, HELB, HELLS, HERC2, HIC2, HIGD1A, HLTF, HNRNPDL, HNRNPUL2, HSPA4, HSPBP1, HSPD1, ICAM1, ICE1, ICE2, IFITM2, IFNAR2, IKZF4, IL10RB, INF2, INO80B, INTS12, IQGAP2, IRF2BPL, ITGA4, ITIH2, ITPR3, IVNS1ABP, IWS1, JADE2, JAG1, JOSD1, JUND, KARS1, KAT6A, KAT8, KIAA0232, KIAA0586, KIAA0753, KIAA1143, KIAA1328, KIF15, KIN, KIZ, KLHDC4, KLHL22, KNTC1, KPNA2, LARP1B, LARS1, LEMD2, LGR5, LIMK1, LINC00308, LPIN1, LPIN3, LRRC47, LRWD1, LUC7L3, MAFK, MAN2A1, MAP2K4, MAP3K1, MAP3K2, MAP3K9, MAP4K2, MAP9, MAPK1, MAPK1IP1L, MAPKAPK3, MAPRE2, MARK3, MBD2, MBD4, MBD5, MCC, MCM6, MCM8, MCPH1, MED15, MED17, MEIS2 (PMID 35688186)
- MEPCE, METTL1, METTL22, METTL25, MIA2, MIER1, MIF, MIGA2, MIIP, MINDY1, MLXIPL, MMAA, MMP15, MNDA, MOCOS, MON1B, MPHOSPH8, MRTFB, MSL3, MSTO1, MTA3, MTMR1, MTMR3, MTMR6, MTNAP1, MVB12A, MYO5B, MYO7A, MYRF, NBEAL2, NBR1, NCAPD2, NCAPG, NCBP3, NCK1, NUCLEOLIN, NCOA7, NDE1, NEDD9, NEK1, NEMF, NEU3, NFATC2, NFIA, NHERF2, NIBAN2, NISCH, NMBR, NME2, NMNAT1, NMT1, NOC3L, NOMO3, NOP58, NPAS2, NPM2, NQO1, NR2F6, NR3C1, NSD2, NUCB1, NUP205, NUP62, NUSAP1, NWD2, NXF1, OGA, OIP5, OPTN, OR4E1, ORC6, OSTF1, OSTM1, P2RY8, PACSIN2, PAK1, PAK4, PANK2, PANK4, PARD6B, PARP1, PASK, PBRM1, PBX2, PCDHB5, PCSK9, PCYT1B, PDIA4, PGBD1, PGM2, PGRMC1, PGRMC2, PHF13, PHLDA3, PIDD1, PIEZO1, PIGG, PIP4K2B, PKM, PKMYT1, PLCB3, PLCD3, PLD1, PLEKHA3, PLEKHM2, PLLP, PMM1, POF1B, POLL, POLM, POU2F1, PPID, PPM1D, PPM1H, PPP1R10, PPP1R3G, PPP4R3A, PRCC, PRDM4, PRKAA2, PRKCI, PROSER3, PRR36, PSD3, PSD4, PSMA3, PSMD4, PTDSS2, PTMS, PTPN14, PTPN18, PTPN9, PTTG1IP, PURB, QRFPR, QSOX2, RAB11FIP3, RAB3IP, RAB40B, RAB5A, RAB5C, RAB6A, RACK1, RAD21, RAD50, RANBP10, RANGAP1, RAP1GAP, RAP1GAP2, RBBP5 (PMID 35688186)
- RBBP7, RBCK1, RBFOX2, RBM4, RBM6, RBMS1, RBMS2, RCOR2, REV1, REXO1, REXO1L1P, RFC2, RGPD5, RGS19, RHPN2, RIC8A, RING1, RIOK3, RIPK2, RNF135, RNF25, RNF4, RNFT2, RPA2, RPAP3, RPF2, RPGR, RPLP2, RRAGC, RRM1, RSBN1L, RSL1D1, RTL9, RUFY1, RXYLT1, SACS, SAMD4A, SAMSN1, SAP130, SART3, SBF1, SCAMP4, SCAND1, SCAP, SCD, SDC4, SEC24D, SECISBP2L, SEMA4B, SENP5, SERINC3, SERTAD4-AS1, SETD5, SEZ6L2, SF3A1, SFMBT1, SFXN3, SFXN4, SGPP1, SIAH2, SIGIRR, SIRT2, SIX4, SKA3, SLA2, SLC16A1, SLC16A6, SLC23A2, SLC25A46, SLC26A2, SLC35F6, SLC38A10, SLC51B, SLC5A8, SLC60A2, SLC9A4, SLC9A6, SLCO4C1, SMAD5, SMARCAD1, SMARCC1, SMC1A, SMIM1, SMN1, SMNDC1, SNTA1, SNX1, SNX13, SNX2, SNX9, SOD1, SOX4, SOX9, SP3, SP4, SPAG1, SPATA18, SPHKAP, SPRED2, SPRY4, SPRYD3, SREBF1, SREBF2, SREK1, SRPK2, SRSF4, SSX2IP, STC2, STK17A, STMN1, STRIP1, STT3B, SUDS3, SUN2, SUPT5H, SUPT7L, SYMPK, TAF4, TAF9B, TAGLN, TANC1, TBC1D20, TBC1D23, TBC1D8, TBC1D9B, TBK1, TBL1X, FYRD1, TBX3, TCF12, TDP2, TGS1, THOC1, THOC5, THSD7B, THUMPD1, TLK2, TLN1, TMED8, TMEM139, TMEM214, TMEM230, TMEM245, TMEM87B, TMEM94, TMIGD2, TMPRSS13, TNFRSF21, TOMM20, TOP1 (PMID 35688186)
- TOX4, TP53BP2, TPD52, TPM3, TPRN, TRAF7, TRAPPC9, TRMT112, TRMT1L, TRPV2, TSC22D1, TTC1, TTC14, TTLL4, TYW3, UBA6, UBE2Z, UBXN4, UBXN6, UCK1, UHRF1, UNC45A, UNC80, UPF3A, UPF3B, USO1, USP37, USP4, USP47, USP9Y, VAMP8, VARS1, VAX2, VCP, VPS13B, VPS53, WAPL, WASHC2C, WBP1L, WDFY1, WDHD1, WDR90, WHAMM, WNK4, WRN, WWP1, XRCC6, YAF2, YIPF2, YTHDC1, YWHAG, YWHAZ, ZBED6, ZBTB11, ZBTB21, ZBTB40, ZBTB44, ZBTB7A, ZC3H14, ZC3H7B, ZFAND2B, ZFY, ZGPAT, ZKSCAN7, ZKSCAN8, ZNF121, ZNF24, ZNF250, ZNF280B, ZNF280C, ZNF316, ZNF335, ZNF33A, ZNF446, ZNF503, ZNF513, ZNF516, ZNF592, ZNF593, ZNF623, ZNF638, ZNF691, ZNF692, ZNF8, ZNHIT6, ZNRF3, ZWILCH (PMID 35688186)
- AKT1 (PMID 18201823)
- CHEK1 (PMID 29074359)
- GSK3B (PMID 21229324)
- TP53 (PMID 12811820)

Caffeine results in decreased expression of protein:
- ACSL4, ACTB, AHCY, AKAP9, ANXA11, ANXA4, ARCN1, CAND1, CAPN2, CCT8, CD9, CRTC2, CWC25, DDX39A, EEF1D, EHD1, EHD2, EIF3B, EPPK1, FBXL19, FCRL3, GANAB, GLIDR, GOT2, GPI, H1-0, HHIPL2, HMGA1, HMGA2, HMGB1, HMSD, HNRNPA1, HNRNPDL, HNRNPF, HNRNPH1, HSP90AB2P, HSP90B2P, HSPA9, HSPB1, IMPDH2, KRT1, KRT18, KRT36, KRT84, LMNB1, MAEL, MDH2, MYL6B, PCARE, PGK2, PLEC, PLS3, POTEE, POTEI, PPIAL4F, PPIAL4G, PRPH, PSMA2, PSMC3, RAB5C, RALGAPB, RBMX, RNH1, RPL10A, RPL13, RPL36A, RPS19, RPS20, RPS28, S100A6, SERBP1, SLC2A10, TNFRSF10A, TRIM28, VCP, VDAC1, XRCC5, YWHAE (PMID 31195006)
- ADORA2A (PMID 26367767)
- CDC25C (PMID 11835680)
- PRKACA (PMID 30825513)
- PTGS2 (PMID 21561856)
- SQSTM1 (PMID 21081844)

Caffeine results in increased expression of protein:
- ACTBL2, ACTL6B, BASP1, CAV1, CCDC124, CD59, CLIC1, CTSD, DNAJC12, EEF1A1, EEF1G, EHBP1, ETV3, FARSA, FAU, H1-4, H1-5, H1-6, H4C9, HNRNPK, HSP90AA2P, HSPA4, ILF3, KHSRP, LAMB1, MOS, MRPS5, MYOF, NUCLEOLIN, PLS1, POTEKP, PPFIBP1, PRDX2, PRKCSH, PSMA5, PSMC4, RAC2, RAN, RPL17, RPL27A, RPL29, RPL36, RPL4, RPL7A, RPN1, RPN2, RPS11, RPS14, RPS18, RPS26, RPS3A, S100A10, SFPQ, SOWAHA, SRSF2, SSC4D, ST13, TCP1, TUBAL3, TUBB8, UBA1, UNC13C, VCL, YWHAG (PMID 31195006)
- HMGCR, SREBF2 (PMID 30825513)
- SLC2A1, SLC2A3 (PMID 25486098)
- BAX (PMID 12811820)
- BECN1 (PMID 30555576)
- EIF4EBP1 (PMID 21081844)
- STAR (PMID 22100783)

Caffeine results in decreased expression of mRNA:
- ACAT2, ALDH18A1, ANG, ATP5MF, CALU, CDK4, CYC1, DAD1, GLRX, GLT8D1, GLUD1, GSTO1, LDHA, MGST1, PRELID1, PSME3, RPS6KA3, SCFD1, SEC13, SEC23A, SERPINA6, SQLE, SRSF1, STRBP, TFDP1, TM9SF1, TMEM97, UQCRC2 (PMID 11793227)
- ASNS, ITPR1, PPP2R2B, PRNP, TXNRD1 (PMID 18444173)
- ABAT, ATP1A3, HTR3A, SYT10 (PMID 35940281)
- CCL3, ICAM1, IL12A, IL1B (PMID 28089782)
- EYA1, PAX3, TCF15, UNCX (PMID 31711903)
- ADORA2A, CREB1, LEP (PMID 26367767)
- HSD11B2 (PMID 22701600)
- SIRT1 (PMID 30825513)

Caffeine results in increased expression of mRNA:
- ACIN1, ACSL3, ARL6IP1, EIF1, IGFBP1, MT1G, OAT, RRS1, SMOX (PMID 11793227)
- CYP4B1, DCT, PLP1, SERPINA1, TMCC2, TNFSF4, ZNF37A (PMID 18444173)
- CCL3, CXCL8, IL10, IL5, TNF (PMID 28089782)
- HMGCR, HMGCS1, SREBF2 (PMID 30825513)
- HOXB7, NEUROG2, OLIG3 (PMID 31711903)
- SLC16A1 (PMID 19023563)
- STAR (PMID 22100783)
- UGT1A1 (PMID 18227147)

Caffeine results in decreased activity of protein:
- ADORA1, ADORA2A (PMID 23611293)
- ATM, CHEK2 (PMID 10531013)
- CDK2 (PMID 11835680)
- CYP1A2 (PMID 11465391)
- CYP3A4 (PMID 24211539)
- MTOR (PMID 21081844)

Caffeine results in decreased expression of protein modified form:
- AKT1, EIF4EBP1, RPS6, RPS6KB1 (PMID 21081844)

Caffeine results in increased activity of protein:
- CASP3 (PMID 12378022)
- PAK2 (PMID 19325779)
- REN (PMID 8244516)
- RYR1 (PMID 21485675)

Caffeine affects the cleavage of protein:
- CASP3, PARP1 (PMID 19242509)
